H2AJ (Homo sapiens): relations recorded in Comparative Toxicogenomics Database
Pathway Commons computed the links between genes from records about chemicals. Many just mean that two genes share a chemical or a treatment in the cited papers.

H2AJ has its expression controlled by NOG [PMID 27188386]; PIK3CA [PMID 20453058].
H2AJ is affected by Lactic Acid [PMID 30851411]; N(alpha)-methyl-L-tryptophan [PMID 31054353]; aflatoxin B1 [PMID 27153756]; amiodarone [PMID 19774075]; benzatropine [PMID 34122009]; benzo[a]pyrene [PMID 27901495]; bis(2-ethylhexyl) phthalate [PMID 31163220]; cannabidiol [PMID 34122009]; cisplatin [PMID 27392435]; clozapine [PMID 34122009]; cobalt dichloride [PMID 19320972]; cytarabine [PMID 21198554]; dexamethasone [PMID 25047013]; dicrotophos [PMID 28302478]; dorsomorphin [PMID 27188386]; entinostat [PMID 27188386]; ethanol [PMID 29432896]; ethylparaben [PMID 37690743]; formaldehyde [PMID 20655997, 23649840]; haloperidol [PMID 34122009]; hydrogen peroxide [PMID 20044591]; menadione [PMID 20044591]; methyl methanesulfonate [PMID 23649840]; methylparaben [PMID 31745603]; nickel atom [PMID 24768652, 25583101].
H2AJ is affected by paracetamol [PMID 22230336, 25458485, 29067470, 33387578]; silicon dioxide [PMID 23806026]; sodium dichromate [PMID 17685462]; temozolomide [PMID 31758290]; trichostatin A [PMID 24935251]; valproic acid [PMID 23179753, 24383497, 24935251, 25979313, 26272509, 27188386 and 2 more]; vorinostat [PMID 27188386].